Pathway figure: Briefly overview of the research progress for the abscisic acid analogues
Paper: A briefly overview of the research progress for the abscisic acid analogues. Yaming Liu, et al. Front Chem. 2022;10:967404. PMC9355028, F1

Caption: ABA biosynthesis, transport and catabolism (A,B). Biosynthetic pathway of abscisic acid (; ). (C) Transport form of abscisic acid (; ). (D) The catabolic pathway of abscisic acid ().
